an N-methylornithine lipid (cpd37881) in ModelSEED biochemistry

formula C11H18N2O5R2, charge 0; SMILES *CC(=O)O[C@H](*)CC(=O)N[C@@H](CCC[NH2+]C)C(=O)[O-]

ChEBI 138478

Formed in:
- S-Adenosyl-L-methionine + an N(2)-[(3R)-3-(2-saturated-acyloxy)acyl]-L-ornithine lipid <=> S-Adenosyl-homocysteine + H+ + an N-methylornithine lipid (rxn53810)
Consumed in:
- S-Adenosyl-L-methionine + an N-methylornithine lipid <=> S-Adenosyl-homocysteine + H+ + an N,N-dimethylornithine lipid (rxn53811)